4 reactions in ModelSEED biochemistry, ordered through shared intermediates.

1. ATP + UDP <=> ADP + UTP
  ATP:UDP phosphotransferase, rxn00117; EC 2.7.4.6; dG'0 -0.0 +/- 0.1 kcal/mol (openTECR)
2. H2O + ATP + L-Glutamine + UTP <=> ADP + Phosphate + L-Glutamate + CTP + 2 H+
  UTP:L-glutamine amido-ligase (ADP-forming), rxn00412; EC 6.3.4.2; dG'0 -5.6 +/- 0.7 kcal/mol (eQuilibrator)
3. ATP + UMP <=> ADP + UDP
  ATP:UMP phosphotransferase, rxn00119; EC 2.7.4.14, 2.7.4.22, 2.7.4.4; dG'0 -0.5 +/- 1.5 kcal/mol (dGPredictor)
4. PPi + UMP <=> Uracil + PRPP
  UMP:diphosphate phospho-alpha-D-ribosyltransferase, rxn00711; EC 2.4.2.9

The MetaCyc pathway above is superpathway of pyrimidine nucleobases salvage.
Classes: Pyrimidine Nucleotide Salvage; Pyrimidine Nucleotide Biosynthesis; Nucleoside and Nucleotide Biosynthesis
Contained in: superpathway of pyrimidine ribonucleosides salvage
Contains: pyrimidine nucleobases salvage I; UTP and CTP de novo biosynthesis